folate polyglutamylation

Organisms with evidence: Arabidopsis thaliana
Source: PlantCyc 17.0

Steps:
1. a tetrahydrofolate + ATP + formate <=> an N10-formyltetrahydrofolate + ADP + phosphate (EC 6.3.4.3; FORMATETHFLIG-RXN)
   enzyme: formate-tetrahydrofolate ligase [Arabidopsis thaliana], encoded by AT1G50480; evidence: PMID 1644815, 12668769. Note: The spinach 10-formyl-THF synthetase sequence was used to screen the Arabidopsis dbEST to select an N-terminal sequence homolog to the spinach sequence. Finally a cDNA was isolated containing an amino acid sequence conserved in other 10-formyl-THF synthetases. Unlike in other eukaryotes, where a trifunctional enzyme (C1-THF-synthase) converts 10-formyl-THF to 5,10-methylene-THF, plants have been shown to possess a monofunctional 10-formyl-THF synthetase. Furthermore, it has been demonstrated that the C1-THF synthase/SHMT pathway (which includes the 10-formyl-THF synthetase) in Arabidopsis can compensate for deficiency of serine when the primary glycine decarboxylase complex/serine hydroxymethyltransferase (GDC/SHMT) pathway is disturbed. The 10-formyl-THF synthetase isolated from pea exhibited a strong preference for polyglutamylated substrates. The affinity increased significantly from mono (Km = 40 uM) to pentaglutamylated THF (Km = 3 uM).
   enzyme: 10-formyltetrahydrofolate synthetase [Arabidopsis thaliana], encoded by AT1G50480; evidence: PMID 1644815, 12668769. Note: The spinach 10-formyl-THF synthetase sequence was used to screen the Arabidopsis dbEST to select an N-terminal sequence homolog to the spinach sequence. Finally a cDNA was isolated containing an amino acid sequence conserved in other 10-formyl-THF synthetases. Unlike in other eukaryotes, where a trifunctional enzyme (C1-THF-synthase) converts 10-formyl-THF to 5,10-methylene-THF, plants have been shown to possess a monofunctional 10-formyl-THF synthetase. Furthermore, it has been demonstrated that the C1-THF synthase/SHMT pathway (which includes the 10-formyl-THF synthetase) in Arabidopsis can compensate for deficiency of serine when the primary glycine decarboxylase complex/serine hydroxymethyltransferase (GDC/SHMT) pathway is disturbed. The 10-formyl-THF synthetase isolated from pea exhibited a strong preference for polyglutamylated substrates. The affinity increased significantly from mono (Km = 40 uM) to pentaglutamylated THF (Km = 3 uM).
   enzyme: 10-formyltetrahydrofolate synthetase [Spinacia oleracea], encoded by G-6724; evidence: PMID 1917961, 1644815. Note: The spinach 10-formyl-THF synthetase was isolated to apparent homogeneity from Spinacia oleracea leaves. Antibodies raised against the purified enzyme confirmed that the 10-formyl-THF synthetase in spinach is monofunctional, which is different from the trifunctional enzyme found in other eukaryotes. Applying those antibodies against the co-eluting enzymes (synthetase, dehydrogenase and cyclohydrolase) resulted in the exclusive immuno-inactivation and immuno-precipitation of the 10-formyl-THF synthetase, whereas the other two enzyme activities were not affected at all. For maximum enzyme activity both mono and divalent cations were required and the optimal pH was determined between 7.5 and 8.5. The cDNA encoding the spinach leaf 10-formyltetrahydrofolate synthetase was isolated using the 10-formyl-THF synthetase specific antibodies and compared to other THF synthetases of prokaryotic and eukaryotic origin. The monofunctional spinach synthetase was longer than the two other monofunctional prokaryotic proteins and it was proposed that the additional amino acids might be involved in the effective binding of higher polyglutamylated THF derivatives in vivo.
2. an N10-formyltetrahydrofolate + L-glutamate + ATP => an N10-formyltetrahydrofolate + ADP + phosphate (EC 6.3.2.17; FORMYLTHFGLUSYNTH-RXN)
   enzyme: 10-formyl-THF folylpolyglutamate synthetase [Arabidopsis thaliana], encoded by AT3G10160; located in mitochondrial lumen; evidence: PMID 11752472. Note: The Arabidopsis genome was searched for sequences similar to dihydrofolate synthetase/folylpolyglutamate synthetase (DHFS/FPGS) signatures and four cDNA's were retrieved. The molecular functions of the cDNA's were tested by functional complementing mutant yeasts defect in either DHFS or FPGS activity. Protein extracts from the complemented yeast were used to confirm the specific function of the enzyme in vitro. Three cDNA's encoded for folylpolyglutamate synthetase activity (FPGS) but did not exhibit any dihydrofolate synthetase activity (DHFS). Interestingly, in contrast to any other FPGS analyzed in other organisms, Arabidopsis has a set of FPGS's, which not only have different subcellular locations but are encoded by three different genes. One of them, named AtDFC (At3g10160), encoded for the FPGS located in the matrix of mitochondria catalyzing the addition of glutamyl residues to the different tetrafolate derivatives. The fact that each compartment of the cell possesses its own, probably transcriptional regulated FPGS supports the view that the unconjugated form of tetrahydrofolate (THF) may represent the transport form of THF which has to be distributed between mitochondria (origin of THF), cytosol and chloroplasts. The FPGS in generating the polyglutamylated isoforms prevent the transport of those different derivatives and process their cell-compartment-dependent biosynthesis.
   enzyme: tetrahydrofolylpolyglutamate synthase [Arabidopsis thaliana], encoded by AT3G55630; located in cytosol; evidence: PMID 11752472. Note: The Arabidopsis genome was searched for sequences similar to dihydrofolate synthetase/folylpolyglutamate synthetase (DHFS/FPGS) signatures and four cDNA's were retrieved. The molecular functions of the cDNA's were tested by functional complementing mutant yeasts defect in either DHFS or FPGS activity. Protein extracts from the complemented yeast were used to confirm the specific function of the enzyme in vitro. Three cDNA's encoded for folylpolyglutamate synthetase activity (FPGS) but did not exhibit any dihydrofolate synthetase activity (DHFS). Interestingly, in contrast to any other FPGS analyzed in other organisms, Arabidopsis has a set of FPGS's, which not only have different subcellular locations but are encoded by three different genes. One of them, named AtDFD (At3g55630), encoded for the FPGS located in the cytosol catalyzing the addition of glutamyl residues to the different tetrafolate derivatives. The fact that each compartment of the cell possesses its own, probably transcriptional regulated FPGS supports the view that the unconjugated form of tetrahydrofolate (THF) may represent the transport form of THF which has to be distributed between mitochondria (origin of THF), cytosol and chloroplasts. The FPGS in generating the polyglutamylated isoforms prevent the transport of those different derivatives and process their cell-compartment-dependent biosynthesis.
   enzyme: folylpolyglutamate synthetase [Arabidopsis thaliana], encoded by AT5G05980; located in chloroplast stroma; evidence: PMID 11752472. Note: The Arabidopsis genome was searched for sequences similar to dihydrofolate synthetase/folylpolyglutamate synthetase (DHFS/FPGS) signatures and four cDNA's were retrieved. The molecular functions of the cDNA's were tested by functional complementing mutant yeasts defect in either DHFS or FPGS activity. Protein extracts from the complemented yeast were used to confirm the specific function of the enzyme in vitro. Three cDNA's encoded for folylpolyglutamate synthetase activity (FPGS) but did not exhibit any dihydrofolate synthetase activity (DHFS). Interestingly, in contrast to any other FPGS analyzed in other organisms, Arabidopsis has a set of FPGS's, which not only have different subcellular locations but are encoded by three different genes. One of them, named AtDFB (At5g05980), encoded for the FPGS located in the stroma of chloroplasts catalyzing the addition of glutamyl residues to the different tetrafolate derivatives. The fact that each compartment of the cell possesses its own, probably transcriptional regulated FPGS supports the view that the unconjugated form of tetrahydrofolate (THF) may represent the transport form of THF which has to be distributed between mitochondria (origin of THF), cytosol and chloroplasts. The FPGS in generating the polyglutamylated isoforms prevent the transport of those different derivatives and process their cell-compartment-dependent biosynthesis.
3. L-serine + a tetrahydrofolate <=> glycine + a 5,10-methylenetetrahydrofolate + H2O (EC 2.1.2.1; GLYOHMETRANS-RXN)
   enzyme: serine hydroxymethyltransferase [Arabidopsis thaliana], gene not recorded; located in mitochondrion; evidence: PMID 2201683, 1536856, 11087421, 8480361, 15888445. Note: A mutant of the serine hydroxymethyltransferase has been reported in Arabidopsis and later mapped to AT4G37930, but several potential homologs of this enzyme are reported for Arabidopsis (see Gene-Reaction schematic below). Serine hydroxymethyltransferase (SHMT) catalyzes the reversible conversion of 5,10-methylene-tetrahydrofolate and glycine to form serine and tetrahydrofolate. It was demonstrated that this enzyme possesses a second catalytic activity converting 5,10-methenyl-tetrahydrofolate to 5-formyl-tetrahydrofolate in the presence of glycine as shown for isolated SHMT from rabbit liver and E. coli. The SHMT prefers polyglutamylated substrates (Km = 40 uM) to monoglutamylated substrates (140 uM). This enzyme is thought to be the main catalyst for 5-formyl-tetrahydrofolate (5-CHO-THF) formation in plants as well but a spontaneous hydrolysis of 5,10-methenyl-tetrahydrofolate to 5-CHO-THF may also occur. The role of 5-CHO-THF in the C1-metabolism still remains to be solved. 5-CHO-THF is the most stable natural folate and the only one that does not serve as a cofactor in one-carbon metabolism. Instead, 5-CHO-THF is a potent inhibitor of SHMT and most other folatedependent enzymes in vitro and thought to be regulated by 5-formyltetrahydrofolate cycloligase during photorespiration.
   enzyme: serine hydroxymethyltransferase [Arabidopsis thaliana], encoded by AT4G37930; evidence: PMID 16661733, 15659103, 2201683, 1536856, 8480361, 15888445. Note: A mutant of the serine hydroxymethyltransferase (originally called stm and later renamed shmt1 and shm1 [PMID 10806255]) has been reported in Arabidopsis [PMID 16661733] and later mapped to AT4G37930. Several potential homologs of this enzyme are reported for Arabidopsis (see Gene-Reaction schematic below). Serine hydroxymethyltransferase (SHMT) catalyzes the reversible conversion of 5,10-methylene-tetrahydrofolate and glycine to form serine and tetrahydrofolate. It was demonstrated that this enzyme possesses a second catalytic activity converting 5,10-methenyl-tetrahydrofolate to 5-formyl-tetrahydrofolate in the presence of glycine as shown for isolated SHMT from rabbit liver and E. coli. The SHMT prefers polyglutamylated substrates (Km = 40 uM) to monoglutamylated substrates (140 uM). This enzyme is thought to be the main catalyst for 5-formyl-tetrahydrofolate (5-CHO-THF) formation in plants as well but a spontaneous hydrolysis of 5,10-methenyl-tetrahydrofolate to 5-CHO-THF may also occur [PMID 11087421, 15888445]. The role of 5-CHO-THF in the C1-metabolism still remains to be solved. 5-CHO-THF is the most stable natural folate and the only one that does not serve as a cofactor in one-carbon metabolism. Instead, 5-CHO-THF is a potent inhibitor of SHMT and most other folatedependent enzymes in vitro and thought to be regulated by 5-formyltetrahydrofolate cycloligase during photorespiration.
4. a 5,10-methylenetetrahydrofolate + L-glutamate + ATP => a 5,10-methylenetetrahydrofolate + ADP + phosphate (EC 6.3.2.17; RXN0-2921)
   enzyme: methylene-THF folylpolyglutamate synthetase [Arabidopsis thaliana], encoded by AT3G10160; located in mitochondrial lumen; evidence: PMID 11752472. Note: The Arabidopsis genome was searched for sequences similar to dihydrofolate synthetase/folylpolyglutamate synthetase (DHFS/FPGS) signatures and four cDNA's were retrieved. The molecular functions of the cDNA's were tested by functional complementing mutant yeasts defect in either DHFS or FPGS activity. Protein extracts from the complemented yeast were used to confirm the specific function of the enzyme in vitro. Three cDNA's encoded for folylpolyglutamate synthetase activity (FPGS) but did not exhibit any dihydrofolate synthetase activity (DHFS). Interestingly, in contrast to any other FPGS analyzed in other organisms, Arabidopsis has a set of FPGS's, which not only have different subcellular locations but are encoded by three different genes. One of them, named AtDFC (At3g10160), encoded for the FPGS located in the matrix of mitochondria catalyzing the addition of glutamyl residues to the different tetrafolate derivatives. The fact that each compartment of the cell possesses its own, probably transcriptional regulated FPGS supports the view that the unconjugated form of tetrahydrofolate (THF) may represent the transport form of THF which has to be distributed between mitochondria (origin of THF), cytosol and chloroplasts. The FPGS in generating the polyglutamylated isoforms prevent the transport of those different derivatives and process their cell-compartment-dependent biosynthesis.
5. a tetrahydrofolate + L-glutamate + ATP => a tetrahydrofolate + ADP + phosphate (EC 6.3.2.17; FOLYLPOLYGLUTAMATESYNTH-RXN)
   enzyme: folylpolyglutamate synthetase [Arabidopsis thaliana], encoded by AT3G10160; located in mitochondrial lumen; evidence: PMID 11752472. Note: The Arabidopsis genome was searched for sequences similar to dihydrofolate synthetase/folylpolyglutamate synthetase (DHFS/FPGS) signatures and four cDNA's were retrieved. The molecular functions of the cDNA's were tested by functional complementing mutant yeasts defect in either DHFS or FPGS activity. Protein extracts from the complemented yeast were used to confirm the specific function of the enzyme in vitro. Three cDNA's encoded for folylpolyglutamate synthetase activity (FPGS) but did not exhibit any dihydrofolate synthetase activity (DHFS). Interestingly, in contrast to any other FPGS analyzed in other organisms, Arabidopsis has a set of FPGS's, which not only have different subcellular locations but are encoded by three different genes. One of them, named AtDFC (At3g10160), encoded for the FPGS located in the matrix of mitochondria catalyzing the addition of glutamyl residues to the different tetrafolate derivatives. The fact that each compartment of the cell possesses its own, probably transcriptional regulated FPGS supports the view that the unconjugated form of tetrahydrofolate (THF) may represent the transport form of THF which has to be distributed between mitochondria (origin of THF), cytosol and chloroplasts. The FPGS in generating the polyglutamylated isoforms prevent the transport of those different derivatives and process their cell-compartment-dependent biosynthesis.
   enzyme: folylpolyglutamate synthetase [Arabidopsis thaliana], encoded by AT3G55630; located in cytosol; evidence: PMID 11752472. Note: The Arabidopsis genome was searched for sequences similar to dihydrofolate synthetase/folylpolyglutamate synthetase (DHFS/FPGS) signatures and four cDNA's were retrieved. The molecular functions of the cDNA's were tested by functional complementing mutant yeasts defect in either DHFS or FPGS activity. Protein extracts from the complemented yeast were used to confirm the specific function of the enzyme in vitro. Three cDNA's encoded for folylpolyglutamate synthetase activity (FPGS) but did not exhibit any dihydrofolate synthetase activity (DHFS). Interestingly, in contrast to any other FPGS analyzed in other organisms, Arabidopsis has a set of FPGS's, which not only have different subcellular locations but are encoded by three different genes. One of them, named AtDFD (At3g55630), encoded for the FPGS located in the cytosol catalyzing the addition of glutamyl residues to the different tetrafolate derivatives. The fact that each compartment of the cell possesses its own, probably transcriptional regulated FPGS supports the view that the unconjugated form of tetrahydrofolate (THF) may represent the transport form of THF which has to be distributed between mitochondria (origin of THF), cytosol and chloroplasts. The FPGS in generating the polyglutamylated isoforms prevent the transport of those different derivatives and process their cell-compartment-dependent biosynthesis.
   enzyme: folylpolyglutamate synthetase [Arabidopsis thaliana], encoded by AT5G05980; located in chloroplast stroma; evidence: PMID 11752472. Note: The Arabidopsis genome was searched for sequences similar to dihydrofolate synthetase/folylpolyglutamate synthetase (DHFS/FPGS) signatures and four cDNA's were retrieved. The molecular functions of the cDNA's were tested by functional complementing mutant yeasts defect in either DHFS or FPGS activity. Protein extracts from the complemented yeast were used to confirm the specific function of the enzyme in vitro. Three cDNA's encoded for folylpolyglutamate synthetase activity (FPGS) but did not exhibit any dihydrofolate synthetase activity (DHFS). Interestingly, in contrast to any other FPGS analyzed in other organisms, Arabidopsis has a set of FPGS's, which not only have different subcellular locations but are encoded by three different genes. One of them, named AtDFB (At5g05980), encoded for the FPGS located in the stroma of chloroplasts catalyzing the addition of glutamyl residues to the different tetrafolate derivatives. The fact that each compartment of the cell possesses its own, probably transcriptional regulated FPGS supports the view that the unconjugated form of tetrahydrofolate (THF) may represent the transport form of THF which has to be distributed between mitochondria (origin of THF), cytosol and chloroplasts. The FPGS in generating the polyglutamylated isoforms prevent the transport of those different derivatives and process their cell-compartment-dependent biosynthesis.

Genes (6): AT1G50480, G-6724, AT3G10160, AT3G55630, AT5G05980, AT4G37930

Identifier: PWY-2161
Pathway class: Folate Biosynthesis
Linked pathways: 5,10-methylenetetrahydropteroyl mono-L-glutamate -> folate transformations II (plants)
References: PMID 11337394, 9190084, 11960743, 2201683, 1536856, 11752472, 1644815, 12668769

Summary:
General background: Folates act as carriers of one-carbon units in bacterial, mammalian and plant tissues and have been found central to the biosynthesis of various elemental compounds, including glycine, methionine, formylmethionine, thymidylate, pantothenate and purine nucleotides [PMID 11337394]. Polyglutamylation of folates up to seven glutamates appears to be crucial since the turnover rate of those compounds is markedly increased [PMID 9190084] and meets the high demands for folates as observed in plants [PMID 11960743]. The turnover of polyglutamylated folates is realized in various pathways (see folate polyglutamylation II) ensuring the recycling and interconversion of those at high costs produced metabolites. The broad variety of folates biosynthesized in tetrahydrofolate biosynthesis II or folate transformations II form the substrates for the polyglutamylation (this pathway) and the pathway transforming the various folate species (see folate transformations I). About the pathway: Polyglutamylation probably takes place after the reduction step of dihydrofoalate to tetrahydrofolate inclusive the subsequent conversion of related derivatives. The addition of glutamate residues to folate occurs via γ-carboxy-links that represent a specific bond which cannot be cleaved by peptidases or proteases specific for α-carboxyl-linked peptide bonds and require the catalytic specificity of gamma-glutamyl hydrolase. The serine hydroxymethyltransferase converts 5,10-methylene-THF to tetrahydrofolate and possesses also a second catalytic activity converting 5,10-methenyl-tetrahydrofolate to 5-formyl-tetrahydrofolate in the presence of glycine [PMID 2201683] [PMID 1536856]. In the next reaction(s) folylpolyglutamate synthase catalyzes the stepwise formation of polyglutamates from various folates [PMID 11752472] which range from terahydrofolate polyglutamates over N10formyl-tetrahydrofolates to 5,10-methylene-tetrahydrofolates. The intermediary step of the reversible formation of N10formyl-tetrahydrofolate from tetrahydrofolate is carried out by formate-tetrahydrofolate ligase (syn. 10-formyl-THF synthetase) which has been demonstrated to possess a monofunctional activity in plants in contrast to the trifunctional complex in other eucaryotes [PMID 1644815] [PMID 12668769].
